Caption: SDT sensitization strategy - correcting immune suppression in the TME A) Schematic diagram of RCM-Lip enhancing SDT activation of the cGAS-STING signaling pathway for synergistic immunotherapy. Adapted with permission from 88, copyright 2025. Published by Elsevier Inc. B) Schematic illustration of ML NPs achieving deep penetration and treatment of tumors. Adapted with permission from 100, copyright 2025. Published by Elsevier Ltd. C) Synthesis route of QD/POM1@NP@M and schematic diagram of enhanced SDT immunotherapy via inhibition of the CD39/CD73/ADO pathway. Adapted with permission from 113, copyright 2025 The Authors. D) Preparation of DOX@CWV and synergistic anticancer effects of DOX@CWV-mediated combined therapy of SDT, chemotherapy, and bacterial immunotherapy in vivo. Adapted with permission from 121, copyright 2025 The Author(s). Advanced Science published by Wiley-VCH GmbH
Paper: Sensitization strategy for sonodynamic therapy. Sinong Li, et al. Theranostics. 2026;16(10). PMC13081186, F7
Pathway figure: SDT sensitization strategy - correcting immune suppression in the TME A) Schematic diagram of RCM-Lip enhancing SDT activation of the cGAS-STING signaling pathway for synergistic immunotherapy
